MetaCyc pathway: anandamide degradation

1 reaction in ModelSEED biochemistry, ordered through shared intermediates.

1. rxn16378 | fatty acylamide amidohydrolase | H2O + Anandamide <=> Aminoethanol + Arachidonate | EC 3.5.1.99; dG'0 3.0 +/- 0.6 kcal/mol (openTECR)

Classes: Fatty Acid and Lipid Degradation; Degradation/Utilization/Assimilation